Pathway figure: Margetuximab is a monoclonal antibody that has been modified at the Fc region to enhance its therapeutic effects
Paper: A Comprehensive Review About the Use of Monoclonal Antibodies in Cancer Therapy. Angel Justiz-Vaillant, et al. Antibodies (Basel). 2025 Jun;14(2). PMC12015915, F3

Caption: Margetuximab is a monoclonal antibody that has been modified at the Fc region to enhance its therapeutic effects. It specifically binds to the extracellular domain IV of the HER2 receptor, preventing the formation of HER2 homodimers and disrupting the ligand-independent interactions of HER2 with HER3, HER1, and HER4. This disruption strengthens antibody-dependent cellular cytotoxicity (ADCC), leading to the targeted elimination of tumour cells. Furthermore, by blocking the HER2-associated tyrosine kinase signalling pathway, margetuximab reduces cancer cell proliferation, migration, invasion, and survival. Adapted from open access journal referenced Alasmari, M.M. Cancers 2022, 15, 38 [62]. Adaptation performed by MDPI author services. ID: English-91110
